Complex: NCOA3-RXRA-Thra complex
Organism: Mammalia
Source: CORUM 5.0

Subunits:
NCOA3
RXRA
Thra